# glutamate N-acetyltransferase
EC 2.3.1.35
Class: Transferases > Acyltransferases > Transferring groups other than aminoacyl groups
Systematic name: N2-acetyl-L-ornithine:L-glutamate N-acetyltransferase
Also called: ornithine transacetylase; alpha-N-acetyl-L-ornithine:L-glutamate N-acetyltransferase; acetylglutamate synthetase; acetylglutamate-acetylornithine transacetylase; acetylglutamic synthetase; acetylglutamic-acetylornithine transacetylase; acetylornithine glutamate acetyltransferase; glutamate acetyltransferase; N-acetyl-L-glutamate synthetase; N-acetylglutamate synthase; N-acetylglutamate synthetase; ornithine acetyltransferase; 2-N-acetyl-L-ornithine:L-glutamate N-acetyltransferase; acetylornithinase (ambiguous)

## Reaction
N2-acetyl-L-ornithine + L-glutamate = L-ornithine + N-acetyl-L-glutamate

## Reactions in KEGG
N-Acetylornithine + L-Glutamate <=> L-Ornithine + N-Acetyl-L-glutamate (R02282)

## Substrates
N2-acetyl-L-ornithine; L-glutamate

## Products
L-ornithine; N-acetyl-L-glutamate

## Pathways
Arginine biosynthesis (map00220)
Metabolic pathways (map01100)

## Comment
Also has some hydrolytic activity on acetyl-L-ornithine, but the rate is 1% of that of transferase activity.

## Orthologs
glutamate N-acetyltransferase / amino-acid N-acetyltransferase (argJ, K00620): budding yeast ARG7; Arabidopsis AT2G37500

## History
EC 2.3.1.35 created 1972

## References
Staub M and Denes G. Mechanism of arginine biosynthesis in Chlamydomonas reinhardti. I. Purification and properties of ornithine acetyltransferase. Biochim Biophys Acta 128:82-91 (1966) PMID:5972370
